Type: small molecule
Organism: Homo sapiens

Curated causal relations that act on it:
- MTMR2 (Phosphatidylinositol-3,5-bisphosphate 3-phosphatase MTMR2) down-regulates the quantity of [this small molecule] by chemical modification.
  Evidence (PMID 18429927; Homo sapiens): PtdIns(3,5)P2 can be dephosphorylated by the 3-phosphatase myotubularins (MTMs), leading to the production of PtdIns5P. Myotubularins also dephosphorylate PtdIns3P into PtdIns
- MTMR3 (Phosphatidylinositol-3,5-bisphosphate 3-phosphatase MTMR3) down-regulates the quantity of [this small molecule] by chemical modification.
  Evidence (PMID 18429927; Homo sapiens): PtdIns(3,5)P2 can be dephosphorylated by the 3-phosphatase myotubularins (MTMs), leading to the production of PtdIns5P. Myotubularins also dephosphorylate PtdIns3P into PtdIns

Regulated entity: 1-phosphatidyl-1D-myo-inositol 3-phosphate(3-)
Identifier: CHEBI:58088